Triiodothyronine
Rattus, Comparative Toxicogenomics Database, MeSH D014284

Effects on cell and tissue processes:
- [perfluorooctane sulfonic acid results in decreased thyroid hormone generation] which results in decreased abundance of Triiodothyronine, in Serum (PMID 34952357)
